Increased expression of DNA repair genes in invasive human pancreatic cancer cells
Increased expression of DNA repair genes in invasive human pancreatic cancer cells. Lesley A. Mathews, et al. Pancreas. ;40(5):730-739. PMC3116046, F2

Genes highlighted in red demonstrate a significant increase in expression in invasive cells compared to their non invasive counterpart

Possible Homo sapiens genes, matched automatically to the figure's text: BRCA1, FANCA, FANCE, FANCC, ATM, ATR, FANCD2, IFNG, ATF1, BRCA2, BARD1, BACH1, MSH2, RAD51, MLH1, MSH6, MRE11
